Increase, DNA damage leads to Increase, Mutations
Key event relationship 1897, AOP-Wiki
Upstream event: Increase, DNA damage
Downstream event: Increase, Mutations

Part of:
- Increased DNA damage leading to increased risk of breast cancer (AOP 293)
- Increased reactive oxygen and nitrogen species (RONS) leading to increased risk of breast cancer (AOP 294)

Description:
Mutations occur in one of two major ways: incorporation of an incorrect nucleotide leading to a point mutation, and incorrect rejoining of a double strand break leading to a deletion or other sequence change, homozygosity, or chromosomal damage. Mutations in surviving cells are then propagated to daughter cells.

Weight of evidence:
Biological Plausibility is High. DNA damage in the form of nucleotide damage, single strand and double strand breaks, and complex damage can generate mutations, particularly when a damaged cell undergoes replication.
Empirical Support is High. It is generally accepted that DNA damage leads to mutations. Empirical support comes in part from the observation that agents which increase DNA damage also cause mutations, that DNA damage precedes the appearance of mutations, and that interventions that reduce DNA damage also reduce mutations. None of the identified studies measure both outcomes over the same range of time points. This constitutes a readily addressable data gap.

Biological plausibility:
High. DNA damage in the form of nucleotide damage, single strand and double strand breaks, and complex damage can generate mutations, particularly when a damaged cell undergoes replication.
Nucleotide damage
Damage to single nucleotides can generate mutations. Oxidative damage and ionizing radiation can induce a range of base lesions, but guanine is particularly vulnerable because of its low redox potential (David, O'Shea et al. 2007). Repair is generally accurate, but generates single strand breaks. Repair processes can also insert an incorrect nucleotide where a lesion has been excised. If not corrected by mismatch repair processes before a replication cycle, an incorrect base is matched with its pair and is made permanent (Tubbs and Nussenzweig 2017). In a cell undergoing replication, the replication fork typically stalls at a lesion until repairs are complete, but translesion synthesis allows the replication fork to proceed at the cost of increased errors, or mutations (Abbotts and Wilson 2017). Different lesions vary in their frequency and ability to escape repair or be replicated and incorrectly paired by DNA polymerase, making some lesions more mutagenic than others. For example, guanine lesion 8-oxoguanine is very common, so although it is efficiently repaired it contributes to guanine mutations. Other guanine lesions including Fapy and hydantoins are less common but very mutagenic, so likely also contribute to guanine mutations (Neeley and Essigmann 2006; David, O'Shea et al. 2007). Thymine glycol is another common oxidative lesion formed from thymine that can also generate mutations.
Single strand breaks
Single strand breaks are generally repaired efficiently through a variant of the base excision repair pathway. However, replication fork collapse can occur when the replisome encounters an unrepaired single strand break, resulting in a double strand break (Kuzminov 2001).
Double strand breaks
Double strand breaks can generate mutations ranging from point mutations to inversions, deletions, duplications, and chromosomal gaps, breaks, and micronuclei. Double strand breaks can be repaired via two to three major pathways depending on damage type and cell stage among other conditions, and the mutation type and frequency depends on the repair mechanism employed.
Double strand breaks generated from the stalling or collapse of replication forks around lesions or single strand break are processed using homologous recombination (HR) (Rothkamm and Lobrich 2003; Ceccaldi, Rondinelli et al. 2016). Because these breaks happen during replication, an identical sister chromatid may be present to use as a template and repair can restore the original sequence. However, HR can also occur using a non-sister chromatid or in the case of repeated regions can use another stretch of DNA as a template, resulting in loss of homozygosity, inversions, deletions, and duplications (Saleh-Gohari, Bryant et al. 2005; Shrivastav, De Haro et al. 2008). HR may also increase point mutations (Shrivastav, De Haro et al. 2008).
Double strand breaks occurring in all parts of the cell cycle may be processed by non-homologous end joining (NHEJ) (Rothkamm and Lobrich 2003), which can alter the nucleotide sequence of the two broken ends to achieve a fusible template leading to point mutations, deletions, and insertions (Ceccaldi, Rondinelli et al. 2016). NHEJ can fuse incorrect ends within or between chromosomes, resulting in major changes including translocations, deletions, inversions, and duplications. Compared with HR, NHEJ is considered to be more likely to generate mutations, particular the resection dependent classical or alternative end joining pathways (Ceccaldi, Rondinelli et al. 2016).
Complex damage
Complex damage delays repair and increases double strand breaks, increasing the likelihood of mutation. Clustered lesions or single strand breaks are processed more slowly than non-clustered lesions, increasing the number of lesions that will undergo replication and potentially generate mutations in daughter cells (Dianov, Timchenko et al. 1991; Eccles, O'Neill et al. 2011). Clustered damage made of closely opposed lesions and/or single strand breaks can also create double strand breaks (Chaudhry and Weinfeld 1997; Vispe and Satoh 2000; Yang, Galick et al. 2004; Schipler and Iliakis 2013; Sharma, Collins et al. 2016; Shiraishi, Shikazono et al. 2017). Complex damage involving double strand breaks is also repaired more slowly (Stenerlow, Hoglund et al. 2000; Schipler and Iliakis 2013; Lorat, Timm et al. 2016), and undergoes a form of NHEJ with excision that leads to increased translocations and deletions (Eccles, O'Neill et al. 2011; Sharma, Collins et al. 2016; Watts 2016).
Genomic Instability/Long term effects
Genomic instability is the prolonged appearance of DNA damage, chromosomal damage, and mutations. It is sometimes seen following agents that induce DNA damage including ionizing radiation, RONS, and NMU (Goepfert, Moreno-Smith et al. 2007; Kadhim, Salomaa et al. 2013; Stanicka, Russell et al. 2015). DNA damage occurring during genomic instability is associated with the appearance of mutations including deletions, inversions, and duplications (Murnane 2012; Kadhim, Salomaa et al. 2013; Sishc, Nelson et al. 2015).

Empirical evidence:
High. It is generally accepted that DNA damage leads to mutations. Empirical support comes in part from the observation that agents which increase DNA damage also cause mutations, that DNA damage precedes the appearance of mutations, and that interventions that reduce DNA damage also reduce mutations. None of the identified studies measure both outcomes over the same range of time points. This constitutes a readily addressable data gap.
Ionizing radiation (IR) and reactive oxygen and nitrogen species (RONS) are both capable of causing DNA damage including lesions, single and double strand breaks, and these agents also cause mutations (Schiestl, Khogali et al. 1994; Kuhne, Rothkamm et al. 2000; Rydberg, Cooper et al. 2005; Dayal, Martin et al. 2008; Seager, Shah et al. 2012), and chromosomal aberrations (Choi, Kang et al. 2007; Jones, Riggs et al. 2007; Du, Gao et al. 2009; Buonanno, de Toledo et al. 2011; Patil, Rao et al. 2014; Fetisova, Antoschina et al. 2015; Padula, Ponzinibbio et al. 2016). DNA damage observed after IR and RONS precedes the appearance of mutations (Denissova, Nasello et al. 2012; Sharma, Collins et al. 2016) and precedes or is concordant with the appearance of chromosomal aberrations (Yang, Asaad et al. 2005; Du, Gao et al. 2009; Suzuki, Kashino et al. 2009; Patil, Rao et al. 2014; Padula, Ponzinibbio et al. 2016). Further evidence that mutations arise from DNA damage comes from agents that affect DNA repair: decreasing repair after IR maintains damage while decreasing translocations (mutations introduced by DNA repair) (Biehs, Steinlage et al. 2017).

Uncertainties and inconsistencies:
Despite the generally accepted relationship between DNA damage and mutations, few studies uncovered in the literature for RONS or ionizing radiation measure both DNA damage and mutations in the same study (Denissova, Nasello et al. 2012; Sharma, Collins et al. 2016; Biehs, Steinlage et al. 2017) and none measure both key events at the same time points.

Response-response relationship:
Mutations generally increase linearly with dose of DNA damaging agents (Sandhu and Birnboim 1997; Sharma, Collins et al. 2016), but multiple factors including DNA repair, bystander effects, and genomic instability can affect the shape of the dose-response. IR promotion of DNA repair mechanisms decrease major mutations (lethal recessive changes) at lower IR doses/dose rates in flies (0.2 Gy at 0.05 Gy/min gamma) (Koana and Tsujimura 2010). In contrast, non-targeted effects of IR contribute to supralinear responses at lower doses (Sandhu and Birnboim 1997; Hall and Hei 2003; Yang, Anzenberg et al. 2007). At higher doses (10-80 Gy) rearrangements from misrejoining (joining together of non-sequential DNA) increase linearly with dose for high LET IR, but supralinearly for low LET IR, attributed to the increase in the concentration and complexity of double strand breaks with LET (Rydberg, Cooper et al. 2005).

References:
Abbotts, R. and D. M. Wilson, 3rd (2017). "Coordination of DNA single strand break repair." Free radical biology & medicine 107: 228-244.
Biehs, R., M. Steinlage, et al. (2017). "DNA Double-Strand Break Resection Occurs during Non-homologous End Joining in G1 but Is Distinct from Resection during Homologous Recombination." Molecular cell 65(4): 671-684 e675.
Buonanno, M., S. M. de Toledo, et al. (2011). "Long-term consequences of radiation-induced bystander effects depend on radiation quality and dose and correlate with oxidative stress." Radiation research 175(4): 405-415.
Ceccaldi, R., B. Rondinelli, et al. (2016). "Repair Pathway Choices and Consequences at the Double-Strand Break." Trends in cell biology 26(1): 52-64.
Chaudhry, M. A. and M. Weinfeld (1997). "Reactivity of human apurinic/apyrimidinic endonuclease and Escherichia coli exonuclease III with bistranded abasic sites in DNA." The Journal of biological chemistry 272(25): 15650-15655.
Choi, K. M., C. M. Kang, et al. (2007). "Ionizing radiation-induced micronucleus formation is mediated by reactive oxygen species that are produced in a manner dependent on mitochondria, Nox1, and JNK." Oncol Rep 17(5): 1183-1188.
David, S. S., V. L. O'Shea, et al. (2007). "Base-excision repair of oxidative DNA damage." Nature 447(7147): 941-950.
Dayal, D., S. M. Martin, et al. (2008). "Hydrogen peroxide mediates the radiation-induced mutator phenotype in mammalian cells." Biochem J 413(1): 185-191.
Denissova, N. G., C. M. Nasello, et al. (2012). "Resveratrol protects mouse embryonic stem cells from ionizing radiation by accelerating recovery from DNA strand breakage." Carcinogenesis 33(1): 149-155.
Dianov, G. L., T. V. Timchenko, et al. (1991). "Repair of uracil residues closely spaced on the opposite strands of plasmid DNA results in double-strand break and deletion formation." Molecular & general genetics : MGG 225(3): 448-452.
Du, C., Z. Gao, et al. (2009). "Mitochondrial ROS and radiation induced transformation in mouse embryonic fibroblasts." Cancer Biol Ther 8(20): 1962-1971.
Eccles, L. J., P. O'Neill, et al. (2011). "Delayed repair of radiation induced clustered DNA damage: friend or foe?" Mutation research 711(1-2): 134-141.
Fetisova, E. K., M. M. Antoschina, et al. (2015). "Radioprotective effects of mitochondria-targeted antioxidant SkQR1." Radiation research 183(1): 64-71.
Goepfert, T. M., M. Moreno-Smith, et al. (2007). "Loss of chromosomal integrity drives rat mammary tumorigenesis." Int J Cancer 120(5): 985-994.
Hall, E. J. and T. K. Hei (2003). "Genomic instability and bystander effects induced by high-LET radiation." Oncogene 22(45): 7034-7042.
Jones, J. A., P. K. Riggs, et al. (2007). "Ionizing radiation-induced bioeffects in space and strategies to reduce cellular injury and carcinogenesis." Aviat Space Environ Med 78(4 Suppl): A67-78.
Kadhim, M., S. Salomaa, et al. (2013). "Non-targeted effects of ionising radiation--implications for low dose risk." Mutation research 752(2): 84-98.
Koana, T. and H. Tsujimura (2010). "A U-shaped dose-response relationship between x radiation and sex-linked recessive lethal mutation in male germ cells of Drosophila." Radiation research 174(1): 46-51.
Kuhne, M., K. Rothkamm, et al. (2000). "No dose-dependence of DNA double-strand break misrejoining following alpha-particle irradiation." International journal of radiation biology 76(7): 891-900.
Kuzminov, A. (2001). "Single-strand interruptions in replicating chromosomes cause double-strand breaks." Proceedings of the National Academy of Sciences of the United States of America 98(15): 8241-8246.
Lorat, Y., S. Timm, et al. (2016). "Clustered double-strand breaks in heterochromatin perturb DNA repair after high linear energy transfer irradiation." Radiotherapy and oncology : journal of the European Society for Therapeutic Radiology and Oncology 121(1): 154-161.
Murnane, J. P. (2012). "Telomere dysfunction and chromosome instability." Mutation research 730(1-2): 28-36.
Neeley, W. L. and J. M. Essigmann (2006). "Mechanisms of formation, genotoxicity, and mutation of guanine oxidation products." Chemical research in toxicology 19(4): 491-505.
Padula, G., M. V. Ponzinibbio, et al. (2016). "Possible radioprotective effect of folic acid supplementation on low dose ionizing radiation-induced genomic instability in vitro." Indian J Exp Biol 54(8): 537-543.
Patil, S. L., N. B. Rao, et al. (2014). "Antigenotoxic potential of rutin and quercetin in Swiss mice exposed to gamma radiation." Biomed J 37(5): 305-313.
Rothkamm, K. and M. Lobrich (2003). "Evidence for a lack of DNA double-strand break repair in human cells exposed to very low x-ray doses." Proceedings of the National Academy of Sciences of the United States of America 100(9): 5057-5062.
Rydberg, B., B. Cooper, et al. (2005). "Dose-dependent misrejoining of radiation-induced DNA double-strand breaks in human fibroblasts: experimental and theoretical study for high- and low-LET radiation." Radiation research 163(5): 526-534.
Saleh-Gohari, N., H. E. Bryant, et al. (2005). "Spontaneous homologous recombination is induced by collapsed replication forks that are caused by endogenous DNA single-strand breaks." Molecular and cellular biology 25(16): 7158-7169.
Sandhu, J. K. and H. C. Birnboim (1997). "Mutagenicity and cytotoxicity of reactive oxygen and nitrogen species in the MN-11 murine tumor cell line." Mutation research 379(2): 241-252.
Schiestl, R. H., F. Khogali, et al. (1994). "Reversion of the mouse pink-eyed unstable mutation induced by low doses of x-rays." Science 266(5190): 1573-1576.
Schipler, A. and G. Iliakis (2013). "DNA double-strand-break complexity levels and their possible contributions to the probability for error-prone processing and repair pathway choice." Nucleic acids research 41(16): 7589-7605.
Seager, A. L., U. K. Shah, et al. (2012). "Pro-oxidant induced DNA damage in human lymphoblastoid cells: homeostatic mechanisms of genotoxic tolerance." Toxicological sciences : an official journal of the Society of Toxicology 128(2): 387-397.
Sharma, V., L. B. Collins, et al. (2016). "Oxidative stress at low levels can induce clustered DNA lesions leading to NHEJ mediated mutations." Oncotarget 7(18): 25377-25390.
Shiraishi, I., N. Shikazono, et al. (2017). "Efficiency of radiation-induced base lesion excision and the order of enzymatic treatment." International journal of radiation biology 93(3): 295-302.
Shrivastav, M., L. P. De Haro, et al. (2008). "Regulation of DNA double-strand break repair pathway choice." Cell Res 18(1): 134-147.
Sishc, B. J., C. B. Nelson, et al. (2015). "Telomeres and Telomerase in the Radiation Response: Implications for Instability, Reprograming, and Carcinogenesis." Front Oncol 5: 257.
Stanicka, J., E. G. Russell, et al. (2015). "NADPH oxidase-generated hydrogen peroxide induces DNA damage in mutant FLT3-expressing leukemia cells." The Journal of biological chemistry 290(15): 9348-9361.
Stenerlow, B., E. Hoglund, et al. (2000). "Rejoining of DNA fragments produced by radiations of different linear energy transfer." International journal of radiation biology 76(4): 549-557.
Suzuki, K., G. Kashino, et al. (2009). "Long-term persistence of X-ray-induced genomic instability in quiescent normal human diploid cells." Mutation research 671(1-2): 33-39.
Tubbs, A. and A. Nussenzweig (2017). "Endogenous DNA Damage as a Source of Genomic Instability in Cancer." Cell 168(4): 644-656.
Vispe, S. and M. S. Satoh (2000). "DNA repair patch-mediated double strand DNA break formation in human cells." The Journal of biological chemistry 275(35): 27386-27392.
Watts, F. Z. (2016). "Repair of DNA Double-Strand Breaks in Heterochromatin." Biomolecules 6(4).
Yang, H., V. Anzenberg, et al. (2007). "The time dependence of bystander responses induced by iron-ion radiation in normal human skin fibroblasts." Radiation research 168(3): 292-298.
Yang, H., N. Asaad, et al. (2005). "Medium-mediated intercellular communication is involved in bystander responses of X-ray-irradiated normal human fibroblasts." Oncogene 24(12): 2096-2103.
Yang, N., H. Galick, et al. (2004). "Attempted base excision repair of ionizing radiation damage in human lymphoblastoid cells produces lethal and mutagenic double strand breaks." DNA repair 3(10): 1323-1334.